Reaction: beta-tri-N-acetylchitotriose [side 1] = beta-tri-N-acetylchitotriose [side 2]
Mass and charge balanced. Transport between compartments.

The same reaction in each source database:
- BiGG: Chtn c [model boundary] = Chtn c [extracellular]
- BiGG: Chtn c [extracellular] = Chtn c [cytosol]

Names: Chitin exchange; HMR 8374

Source identifiers: BiGG EX_chtn_e, BiGG HMR_8374
MetaNetX MNXR142939
